Drug: Amrubicin hydrochloride (JAN/USAN)
KEGG drug D07100
Also called: Calsed (TN)

Properties
* Formula: C25H25NO9. HCl
* Exact mass: 519.1296
* Mol weight: 519.93

Efficacy
* Antineoplastic, Topoisomerase II inhibitor

Targets
* TOP2

Interactions
* Drug interaction

Class
* Antineoplastic
* DG01682  Anthracycline antineoplastic
* DG01529  Topoisomerase inhibitor
* DG01527  Topoisomerase II inhibitor

Classification
* Anatomical Therapeutic Chemical (ATC) classification > L ANTINEOPLASTIC AND IMMUNOMODULATING AGENTS > L01 ANTINEOPLASTIC AGENTS > L01D CYTOTOXIC ANTIBIOTICS AND RELATED SUBSTANCES > L01DB Anthracyclines and related substances > L01DB10 Amrubicin
* Therapeutic category of drugs in Japan > 4  Agents affecting cellular function > 42  Antineoplastics > 423  Antibiotics > 4235  Anthracycline antibiotics
* Drug groups > Antineoplastic > DG01682  Anthracycline antineoplastic > DG00703  Amrubicin
* Drug groups > Antineoplastic > DG01529  Topoisomerase inhibitor > DG01527  Topoisomerase II inhibitor > DG00703  Amrubicin
* Target-based classification of drugs > Enzymes > Isomerases (EC5) > DNA topoisomerase > TOP2
* New drug approvals in Japan [br08318.html] > Drugs with new active ingredients
* New drug approvals in the USA, Europe and Japan [br08328.html] > Approval dates by FDA, EMA and PMDA

Comment
* Therapeutic category: 4235
* ATC code: L01DB10
* Chemical structure group: DG00703
* Product (DG00703): D07100<JP>

Cross-references
* CAS: 110311-30-3
* PubChem: 51091441
* LigandBox: D07100
* J-GLOBAL: J364.427H
